Organism: Saccharomyces cerevisiae S288C
Source: CYC2008 curated catalogue

Subunits:
AME1
CTF19
MCM21
OKP1

Method: Affinity Capture-Western,Co-purification
References: PMID 14633972

Complex: COMA complex